GRHL3 (Homo sapiens): relations recorded in Comparative Toxicogenomics Database
Gene-to-gene relations here were derived automatically, often by joining two papers through a shared chemical. They need not mean that one gene acts on the other.

GRHL3 has its expression controlled by NOG [PMID 27188386]; TGFB1 [PMID 30165855].
GRHL3 has its state changed by CXCL8 [PMID 25435355, 28238931]; HSPA1A [PMID 25435355, 31730894].
GRHL3 is affected by (+)-catechin [PMID 24763279]; 17beta-estradiol [PMID 30165855]; 2,3,7,8-tetrachlorodibenzodioxine [PMID 23152189, 32109520, 33387578]; 5-aza-2'-deoxycytidine [PMID 23300844]; 5-fluorouracil [PMID 16584549]; Arsenic [PMID 32525701]; CGP 52608 [PMID 28238834]; Enterolactone [PMID 19167446]; Resveratrol [PMID 19167446, 23557933]; aflatoxin B1 [PMID 21641981]; belinostat [PMID 26272509, 27188386]; benzo[a]pyrene [PMID 25435355, 27901495]; bis(2-chloroethyl) sulfide [PMID 25102026]; bisphenol A [PMID 31601247]; calcitriol [PMID 16002434]; cisplatin [PMID 23300844, 27392435]; coumestrol [PMID 19167446]; dorsomorphin [PMID 27188386]; ethyl methanesulfonate [PMID 23649840]; formaldehyde [PMID 20655997, 23649840, 28937961]; leflunomide [PMID 28988120]; mercury dibromide [PMID 26272509, 27188386]; methyl methanesulfonate [PMID 23649840]; p-chloromercuribenzoic acid [PMID 26272509, 27188386]; panobinostat [PMID 26272509, 27188386].
GRHL3 is affected by pentanal [PMID 26079696]; phenylmercury acetate [PMID 26272509, 27188386]; propanal [PMID 26079696]; silicon dioxide [PMID 25895662]; sodium arsenite [PMID 34032870]; trichostatin A [PMID 24935251, 26272509, 27188386]; valproic acid [PMID 23179753, 24383497, 24935251, 26272509, 27188386, 28001369]; vorinostat [PMID 26272509, 27188386].
GRHL3 is in a complex with RORA.